Reaction catalysed:
- Preferential cleavage of bonds with bulky hydrophobic groups in P2 and P1'. Phe at P1' is the most favored residue, which distinguished this enzyme from thermolysin
Cofactors recorded on its proteins: Zn(2+) (1)

Swiss-Prot proteins (1 in 1 organisms):
- Vibrio proteolyticus (Aeromonas proteolytica): nprV (Q00971)

This is EC 3.4.24.25, vibriolysin.
Other names: Aeromonas proteolytica neutral proteinase; aeromonolysin
Class: Hydrolases (EC 3.-.-.-) > Acting on peptide bonds (peptidases) (EC 3.4.-.-) > Metalloendopeptidases (EC 3.4.24.-)
Comments:
- Thermostable enzyme from Vibrio proteolyticus (formerly Aeromonas proteolytica).
- Specificity related to, but distinct from, those of the thermolysin and Bacillus subtilis endopeptidase.
- Belongs to peptidase family M4.
- Formerly EC 3.4.24.4.
